Pathway figure: Model of sPLA2-IIA function in FLS AA metabolism
Paper: A Bifunctional Role for Group IIA Secreted Phospholipase A2 in Human Rheumatoid Fibroblast-like Synoviocyte Arachidonic Acid Metabolism. Katherine J. Bryant, et al. J Biol Chem. 2011 Jan 28;286(4):2492-2503. PMC3024744, F7

Caption: Model of sPLA2-IIA function in FLS AA metabolism. Unstimulated cells, AA is mobilized in microparticles esterified to phospholipids. Low level AA release is mediated by cPLA2-α and is reincorporated into phospholipid pools by acylase(s). AA flux to PGE2 is very low and is via COX-1. TNF-stimulated cells, TNF. cPLA2-α is activated (⊕) and COX-2 expression is induced (↑ in circle), stimulating AA flux through the COX-2 pathway to stimulate PGE2 production. TNF + sPLA2-IIA, sPLA2-IIA enzyme activity increases AA mobilization that is not coupled to PGE2 production. sPLA2-IIA-mediated signaling superinduces COX-2 (↑↑ in circle) resulting in increased cPLA2-α-dependent AA flux through COX-2 to PGE2. sPLA2-IIA alone increases AA release and induces COX-2 without increasing PGE2 production. The figure is modeled after Fitzpatrick and Soberman ().
